A biochemical reaction

[Equation]
Geranylgeranyl diphosphate <=> Isoelisabethatriene + Diphosphate

[Compounds]
- Diphosphate (C00013, H4P2O7)
- Geranylgeranyl diphosphate (C00353, C20H36O7P2)
- Isoelisabethatriene (C22110, C20H32)

The reaction described above: geranylgeranyl-diphosphate diphosphate-lyase (cyclizing, isoelisabethatriene-forming)
KEGG reaction R12365

[Enzymes]
- isoelisabethatriene synthase (EC 4.2.3.203)

[Orthologs]
- hydropyrene/hydropyrenol/isoelisabethatriene synthase (hps, K23530)
